Organism: Homo sapiens
Source: miRTarBase
Content: experimentally tested microRNA to target interactions; genes are those of the organism named

Weak evidence from HITS-CLIP, PMID 19536157 (1):
XPNPEP3

Weak evidence from HITS-CLIP, PMID 23313552 (11):
AQP3, CDK6, MSH3, MYO1F, NOL9, RNF34, SFT2D2, TMEM248, TMOD3, TRPM7, ZNF174

Weak evidence from HITS-CLIP, PMID 23824327 (11):
- ATXN7L3B (ataxin 7 like 3B)
- GTF2H2C (GTF2H2 family member C)
- H2BC8 (H2B clustered histone 8)
- HM13 (histocompatibility minor 13)
- NSMCE2 (NSE2 SUMO ligase component of SMC5/6 complex)
- PALM2AKAP2 (PALM2 and AKAP2 fusion)
- PRKX (protein kinase cAMP-dependent X-linked catalytic subunit)
- RANGAP1 (Ran GTPase activating protein 1)
- SLC1A5 (solute carrier family 1 member 5)
- SLC35A3 (solute carrier family 35 member A3)
- TTPAL (alpha tocopherol transfer protein like)

Weak evidence from PAR-CLIP, PMID 20371350 (9):
- PRRG4 (proline rich and Gla domain 4)
- ZFP28 (ZFP28 zinc finger protein)
- YAP1 (Yes1 associated transcriptional regulator)
- YTHDF1 (YTH N6-methyladenosine RNA binding protein F1)
- RAMAC (RNA guanine-7 methyltransferase activating subunit)
- PUS3 (pseudouridine synthase 3)
- RAB1A (RAB1A, member RAS oncogene family)
- RPS16 (ribosomal protein S16)
- CRKL (CRK like proto-oncogene, adaptor protein)

Weak evidence from PAR-CLIP, PMID 21572407 (5):
ABRACL, C8orf33, CLTA, SDHD, XIAP

Weak evidence from PAR-CLIP, PMID 22012620 (11):
- CTNND1 (catenin delta 1)
- PIGV (phosphatidylinositol glycan anchor biosynthesis class V)
- DEPDC1 (DEP domain containing 1)
- TXK (TXK tyrosine kinase)
- ANKRD13C-DT (ANKRD13C divergent transcript)
- SOD2 (superoxide dismutase 2)
- SULT1B1 (sulfotransferase family 1B member 1)
- MTRNR2L3 (MT-RNR2 like 3 (pseudogene))
- NME6 (NME/NM23 nucleoside diphosphate kinase 6)
- BUB1 (BUB1 mitotic checkpoint serine/threonine kinase)
- TMEM135 (transmembrane protein 135)

Weak evidence from PAR-CLIP, PMID 23446348 (12):
PPIP5K2, IPO9, TMEM38A, AHI1, NUFIP2, KLHL27, CFAP418, GHITM, TOR1B, MTRNR2L6, QSOX1, PSMA2

Weak evidence from PAR-CLIP, PMID 23592263 (12):
BRWD3 CAPRIN2 DDI2 DDT ETF1 M6PR MSANTD2 SACS SESN3 SH2B3 SKIL ZC3HAV1L

Weak evidence from PAR-CLIP, PMID 24398324 (4):
NHS VPS18 MTRNR2L8 MTRNR2L10

Weak evidence from PAR-CLIP, PMID 26701625 (3):
C1RL, SCGB2A2, SURF4

Weak evidence from PAR-CLIP, PMID 27292025 (7):
ALDH6A1 DNAJB9 GPR63 NBPF11 TESPA1 ZBTB44 ZNF70

Weak evidence from TRAP, PMID 24510096 (1):
- MYC (MYC proto-oncogene, bHLH transcription factor)

microRNA: hsa-miR-3159
